Methylation
Rattus norvegicus pathway, WikiPathways WP1282
This pathway was inferred from Homo sapiens pathway WP704(r30265)] with a 77% conversion rate.
Classified as: protein modification pathway

This pathway describes the addition of methyl groups to small molecules. SAM, S-Adenosyl methionine, is utilized as a methyl donor and SAH is produced. This process is important in drug metabolism.

How the pathway is wired (the order is not curated; it follows the arrows of the diagram):
1. ATP -> Phosphate
2. L-Methionine -> S-Adenosylmethionine (promoted by Mat1a:RGD1560523_predicted (Mat2a):MAT2B complex)
3. L-Methionine -> S-Adenosylmethionine
4. S-Adenosylmethionine -> S-Adenosylhomocysteine
5. Substrate -> O-methylated substrate (promoted by Comt)
6. Substrate -> N-methylated substrate (promoted by PNMT:Hnmt:NP_001102492.1 (Inmt):NP_001100289.1 (Nnmt) complex)
7. Substrate -> S-methylated substrate (promoted by Tpmt)

Members (9): Mat1a, Mat2a, Tpmt, Pnmt, Mat2b, Hnmt, Inmt, Nnmt, Comt

Compounds: N-methylated substrate, Phosphate, S-Adenosylhomocysteine, S-methylated substrate, Substrate, O-methylated substrate, S-Adenosylmethionine, ATP, L-Methionine

Diagram labels: SAM synthesis (co-substrate); O-methylation; N-methylation; S-methylation
References:
- Weinshilboum RM (2006) Pharmacogenomics: catechol O-methyltransferase to thiopurine S-methyltransferase. Cell Mol Neurobiol. PMID 16807786
- Testa B et al. (2008) The biochemistry of drug metabolism--an introduction: part 4. reactions of conjugation and their enzymes. Chem Biodivers. PMID 19035562